Pathway: protein lipoylation via endogenous pathway
Organism: Saccharomyces cerevisiae (strain Lalvin EC1118 / Prise de mousse) (Baker's yeast)

Class: Protein modification

Sub-pathway: protein N(6)-(lipoyl)lysine from octanoyl-[acyl-carrier-protein]
Step 2 of 2: Lipoyl synthase, mitochondrial, gene LIP5, UniProt C8ZGV5, EC 2.8.1.8
  [[Fe-S] cluster scaffold protein carrying a second [4Fe-4S](2+) cluster] + N(6)-octanoyl-L-lysyl-[protein] + 2 oxidized [2Fe-2S]-[ferredoxin] + 2 S-adenosyl-L-methionine + 4 H(+) = [[Fe-S] cluster scaffold protein] + N(6)-[(R)-dihydrolipoyl]-L-lysyl-[protein] + 4 Fe(3+) + 2 hydrogen sulfide + 2 5'-deoxyadenosine + 2 L-methionine + 2 reduced [2Fe-2S]-[ferredoxin] [RHEA:16585]
  Cofactors: [4Fe-4S] cluster
  Location: Mitochondrion
  Evidence for the pathway: by sequence model
